Interleukin-6 mediated inflammasome activation promotes oral squamous cell carcinoma progression via JAK2/STAT3/Sox4/NLRP3 signaling pathway
Interleukin-6 mediated inflammasome activation promotes oral squamous cell carcinoma progression via JAK2/STAT3/Sox4/NLRP3 signaling pathway. Li Xiao, et al. J Exp Clin Cancer Res. 2022;41:166. PMC9069786, F11

Schematic overview of the mechanistic basis for the observed study results. IL-6 plays an oncogenic role in OSCC progression by activating JAK2/STAT3/Sox4/NLRP3 pathway. IL-6 could accelerate OSCC cell proliferation by activating inflammasome via JAK2/STAT3/Sox4/NLRP3 pathways. STAT3 played as a transcription factor which positively regulated Sox4, and IL-6 promotes Sox4 expression by activating JAK2/STAT3 pathway. IL-6 could promote proliferation and NLRP3 inflammasome activation via JAK2/STAT3/Sox4 pathway in OSCC cells

Candidate Homo sapiens genes, from OCR of the figure and alias matching: JAK2, STAT3, NLRP3, SOX4, IL1B
Candidate Mus musculus genes, from OCR of the figure and alias matching: Jak2, Stat3, Nlrp3, Sox4
